Trim27: innate immunity interactions
Curated in InnateDB. Organism: Mus musculus.

EPC1 physically interacts with Trim27 (physical interaction). pull down, testis, PMID 11779184
Epc1 physically interacts with Trim27 (physical interaction). coimmunoprecipitation, testis, PMID 11779184; pull down, PMID 11779184